Ortholog: flavin-binding kelch repeat F-box protein 1
KEGG ortholog K12116
Symbol: FKF1

## Pathways
  Circadian rhythm - plant (map04712)

## Functional classification
  KEGG Orthology (KO) > Brite Hierarchies > Protein families: genetic information processing > Ubiquitin system
  Ubiquitin system > Ubiquitin ligases (E3) > Multi subunit type E3 > SCF complex > Target recognizing subunit (F-box)

## Genes in model organisms
  Arabidopsis thaliana (thale cress): FKF1
  Oryza sativa japonica (Japanese rice): 4350698

## References
  Nelson DC et al. FKF1, a clock-controlled gene that regulates the transition to flowering in Arabidopsis. Cell 101:331-40 (2000) doi:10.1016/s0092-8674(00)80842-9
  Imaizumi T et al. FKF1 is essential for photoperiodic-specific light signalling in Arabidopsis. Nature 426:302-6 (2003) doi:10.1038/nature02090
  Xiao W and Jang J. F-box proteins in Arabidopsis. Trends Plant Sci 5:454-7 (2000) doi:10.1016/S1360-1385(00)01769-6
